Pathway figure: Wg secreted from presynaptic motor neuron endings, binds to Fz-2 and co-receptor Arrow, which are localized presynaptically and postsynaptically
Paper: Wnt signaling during synaptic development and plasticity. Vivian Budnik, et al. Curr Opin Neurobiol. ;21(1):151-159. PMC3499977, F3
Text mining of the figure suggests these Homo sapiens genes: FZD7, FZD9, FZD8, FZD6, FZD1, FZD10, FZD2, DVL3, DVL1, FZD3, DVL2, FZD4, FZD5

Caption: Wg secreted from presynaptic motor neuron endings, binds to Fz-2 and co-receptor Arrow, which are localized presynaptically and postsynaptically. In the presynaptic cell, Wg activates a Divergent Canonical Wnt Pathway, involving Dvl activation, inhibition of GSK-3β activity and the regulation of the microtubule cytoskeleton through Futsch. In the postsynaptic cell, Wg activates the Frizzled Nuclear Import Pathway, which involves the cleavage and nuclear import of Fz-2. GRIP is required for the trafficking of receptors from the postsynaptic membrane towards the nucleus. WNT5 is also released from the presynaptic boutons and binds to its receptor Derailed (DRL) on the postsynaptic membrane to regulate synaptic bouton growth.
